A schematic linking the nucleotide binding and oligomerization domain-like receptor family pyrin domain-containing 3 (NLRP3) inflammasome activation to status epilepticus (SE) pathogenesis
Inhibition of the NLRP3 inflammasome provides neuroprotection in rats following amygdala kindling-induced status epilepticus. Xiang-Fei Meng, et al. J Neuroinflammation. 2014;11:212. PMC4275944, F5

A schematic linking the nucleotide binding and oligomerization domain-like receptor family pyrin domain-containing 3 (NLRP3) inflammasome activation to status epilepticus (SE) pathogenesis. Activation of the NLRP3 inflammasome typically requires a bimodal signaling pathway. A Toll-like receptor (TLR)-dependent priming step activates the NF-κB-dependent transcription of NLRP3 and the pro-forms of the proinflammatory cytokines (which are IL-1β and IL-18). NLRP3-activating stimulation agents provide a second signal in the form of K+ efflux, cytosolic release of mitochondria-derived factors such as reactive oxygen species (ROS), cardiolipin, and oxidized mitochondrial DNA (mtDNA). Note that acidic extracellular pH represents a novel stimulation agent for triggering NLRP3 inflammasome activation. Oligomerization of NLRP3 is followed by recruitment of the adaptor molecule apoptosis-associated speck-like protein containing a caspase recruitment domain (ASC) and the pro-form of caspase-1, leading to the activation (cleavage) of caspase-1. Activated caspase-1 in turn catalyzes the cleavage of IL-1β and IL-18. This event may lead to changes in brain parenchyma such as leakage of the blood-brain barrier (BBB), neuronal hyperexcitability and excitotoxicity as well as neuronal damage which contribute to lowering the threshold for seizure induction and thus to trigger epileptogenesis. Activation of innate immune mechanisms during epileptogenesis can recruit inflammatory cells from the periphery which perpetuate inflammation, thus activating a vicious cycle that in turn fosters aberrant hyperexcitability. The onset of SE can in turn further promote inflammation via the production of proinflammatory cytokines.

Automatic matches of the figure's words to Homo sapiens gene names (unchecked): TLR4, NLRP3, IL1B
